EC 1.13.11.31: arachidonate 12-lipoxygenase (BRENDA) (part 6 of 6)
Reaction: arachidonate + O2 = (5Z,8Z,10E,14Z)-(12S)-12-hydroperoxyicosa-5,8,10,14-tetraenoate

Zhang, C.; Ma, C.; Yao, H.; Zhang, L.; Yu, X.; Liu, Y.; Shen, T.; Zhang, L.; Zhang, F.; Chen, X.; Zhu, D. 12-lipoxygenase and 12-hydroxyeicosatetraenoic acid regulate hypoxic angiogenesis and survival of pulmonary artery endothelial cells via PI3K/Akt pathway (2018), Am. J. Physiol. Lung Cell. Mol. Physiol., 314, L606-L616 .
Organisms: Rattus norvegicus
Protein: Alox12b (Q2KMM4)
Source tissue: endothelium (pulmonary artery endothelial cell); lung; pulmonary artery (pulmonary artery endothelial cell)
Application: medicine (hypoxia increases the formation of endogenous 12-hydroxyeicosatetraenoic acid through stimulation of 12-lipoxygenase. 12-hydroxyeicosatetraenoic acid promotes endothelial cell migration and tube formation, whereas it inhibits the serum deprivation-induced apoptotic responses under hypoxia. The regulatory effects of 12-lipoxygenase/12-hydroxyeicosatetraenoic acid on pulmonary artery endothelial cells, at least in part, depend on phosphatidylinositol 3-kinase (PI3K)/Akt signaling activatio)
Names used: Alox12b

Green, A.R.; Freedman, C.; Tena, J.; Tourdot, B.E.; Liu, B.; Holinstat, M.; Holman, T.R. 5 S,15 S-Dihydroperoxyeicosatetraenoic Acid (5,15-diHpETE) as a lipoxin intermediate Reactivity and kinetics with human leukocyte 5-lipoxygenase, platelet 12-lipoxygenase, and reticulocyte 15-lipoxygenase-1 (2018), Biochemistry, 57, 6726-6734 .
Organisms: Homo sapiens
Protein: ALOX12 (P18054)
Substrates and products: 5S,15S-dihydroperoxyeicosatetraenoic acid + O2 -> lipoxin B4
kcat: 0.13 s-1 for 5S,15S-dihydroperoxyeicosatetraenoic acid (pH 7.5, temperature not specified in the publication)
kcat/KM: 0.000011 mM-1 s-1 for 5S,15S-dihydroperoxyeicosatetraenoic acid (pH 7.5, temperature not specified in the publication)
Function: physiological function (lipoxin B4 is the primary product of 12-LOX and 15-LOX-1 catalysis, if 5S,15S-dihydroperoxyeicosatetraenoic acid is the substrate, with 15-LOX-1 being 20fold more efficient than 12-LOX)
Source tissue: reticulocyte
Names used: ALOX12

Freedman, C.; Tran, A.; Tourdot, B.E.; Kalyanaraman, C.; Perry, S.; Holinstat, M.; Jacobson, M.P.; Holman, T.R. Biosynthesis of the maresin intermediate, 13S,14S-epoxy-DHA, by human 15-lipoxygenase and 12-lipoxygenase and its regulation through negative allosteric modulators (2020), Biochemistry, 59, 1832-1844 .
Organisms: Homo sapiens
Protein: ALOX15 (P16050), ALOX12 (P18054) (ALOX15 (P16050): cf. EC 1.13.11.33; ALOX12 (P18054): isoform Alox 12, cf. EC 1.13.11.33)
Substrates and products: (14S)-hydroperoxy-4Z,7Z,10Z,12E,16Z,19Z-docosahexaenoic acid + ? -> (13S,14S)-epoxy-4Z,7Z,10Z,12E,16Z,19Z-docosahexaenoic acid; 4Z,7Z,10Z,12E,16Z,19Z-docosahexaenoic acid + O2 -> (11S)-hydroperoxy-4Z,7Z,10Z,12E,16Z,19Z-docosahexaenoic acid + (14S)-hydroperoxy-4Z,7Z,10Z,12E,16Z,19Z-docosahexaenoic acid + (17S)-hydroperoxy-4Z,7Z,10Z,12E,16Z,19Z-docosahexaenoic acid; arachidonate + O2 -> (5Z,8Z,10E,14Z)-(12S)-12-hydroperoxyicosa-5,8,10,14-tetraenoate
KM: 0.0009 mM for 4Z,7Z,10Z,12E,16Z,19Z-docosahexaenoic acid (pH 7.5, 25°C); 0.00095 mM for arachidonate (pH 7.5, 25°C); 0.0027 mM for arachidonate (pH 7.5, 25°C); 0.0067 mM for 4Z,7Z,10Z,12E,16Z,19Z-docosahexaenoic acid (pH 7.5, 25°C)
kcat: 2.4 s-1 for 4Z,7Z,10Z,12E,16Z,19Z-docosahexaenoic acid (pH 7.5, 25°C); 5.3 s-1 for arachidonate (pH 7.5, 25°C); 13 s-1 for 4Z,7Z,10Z,12E,16Z,19Z-docosahexaenoic acid (pH 7.5, 25°C); 18 s-1 for arachidonate (pH 7.5, 25°C)
kcat/KM: 360 mM-1 s-1 for 4Z,7Z,10Z,12E,16Z,19Z-docosahexaenoic acid (pH 7.5, 25°C); 2000 mM-1 s-1 for arachidonate (pH 7.5, 25°C); 14000 mM-1 s-1 for 4Z,7Z,10Z,12E,16Z,19Z-docosahexaenoic acid (pH 7.5, 25°C); 19000 mM-1 s-1 for arachidonate (pH 7.5, 25°C)
Names used: ALOX12

Perry, S.C.; Horn, T.; Tourdot, B.E.; Yamaguchi, A.; Kalyanaraman, C.; Conrad, W.S.; Akinkugbe, O.; Holinstat, M.; Jacobson, M.P.; Holman, T.R. Role of human 15-lipoxygenase-2 in the biosynthesis of the lipoxin intermediate, 5S,15S-diHpETE, implicated with the altered positional specificity of human 15-lipoxygenase-1 (2020), Biochemistry, 59, 4118-4130 .
Organisms: Homo sapiens
Protein: ALOX15 (P16050), ALOX12 (P18054) (ALOX15 (P16050): cf. EC 1.13.11.33, EC 1.13.11.12; ALOX12 (P18054): cf. EC 1.13.11.33)
Substrates and products: 5S-hydroperoxy-6E,8Z,10E,14Z-eicosatetraenoic acid + O2 -> 5S,12S-dihydroxy-6E,8Z,10E,14Z-eicosatetraenoic acid + 5S,15S-dihydroxy-6E,8Z,10E,14Z-eicosatetraenoic acid; 5S-hydroxy-6E,8Z,10E,14Z-eicosatetraenoic acid + O2 -> 5S,12S-dihydroxy-6E,8Z,10E,14Z-eicosatetraenoic acid; 5S-hydroxy-6E,8Z,10E,14Z-eicosatetraenoic acid + O2 -> 5S,12S-dihydroxy-6E,8Z,10E,14Z-eicosatetraenoic acid + 5S,15S-dihydroxy-6E,8Z,10E,14Z-eicosatetraenoic acid; arachidonate + O2 -> (5Z,8Z,11Z,13E)-(12S)-12-hydroperoxyicosa-5,8,11,13-tetraenoate + (5Z,8Z,11Z,13E)-(15S)-15-hydroperoxyicosa-5,8,11,13-tetraenoate
KM: 0.0017 mM for 5S-hydroxy-6E,8Z,10E,14Z-eicosatetraenoic acid (pH 7.5, temperature not specified in the publication); 0.0017 mM for 5S-hydroperoxy-6E,8Z,10E,14Z-eicosatetraenoic acid (pH 7.5, temperature not specified in the publication); 0.0033 mM for arachidonate (pH 7.5, temperature not specified in the publication); 0.0049 mM for 5S-hydroxy-6E,8Z,10E,14Z-eicosatetraenoic acid (pH 7.5, temperature not specified in the publication); 0.005 mM for arachidonate (pH 7.5, temperature not specified in the publication); 0.0078 mM for 5S-hydroperoxy-6E,8Z,10E,14Z-eicosatetraenoic acid (pH 7.5, temperature not specified in the publication)
kcat: 0.088 s-1 for 5S-hydroperoxy-6E,8Z,10E,14Z-eicosatetraenoic acid (pH 7.5, temperature not specified in the publication); 1.1 s-1 for 5S-hydroxy-6E,8Z,10E,14Z-eicosatetraenoic acid (pH 7.5, temperature not specified in the publication); 1.2 s-1 for arachidonate (pH 7.5, temperature not specified in the publication); 1.8 s-1 for 5S-hydroperoxy-6E,8Z,10E,14Z-eicosatetraenoic acid (pH 7.5, temperature not specified in the publication); 9.7 s-1 for 5S-hydroxy-6E,8Z,10E,14Z-eicosatetraenoic acid (pH 7.5, temperature not specified in the publication); 10 s-1 for arachidonate (pH 7.5, temperature not specified in the publication)
kcat/KM: 51 mM-1 s-1 for 5S-hydroperoxy-6E,8Z,10E,14Z-eicosatetraenoic acid (pH 7.5, temperature not specified in the publication); 230 mM-1 s-1 for 5S-hydroxy-6E,8Z,10E,14Z-eicosatetraenoic acid (pH 7.5, temperature not specified in the publication); 230 mM-1 s-1 for 5S-hydroperoxy-6E,8Z,10E,14Z-eicosatetraenoic acid (pH 7.5, temperature not specified in the publication); 350 mM-1 s-1 for arachidonate (pH 7.5, temperature not specified in the publication); 2100 mM-1 s-1 for arachidonate (pH 7.5, temperature not specified in the publication); 5800 mM-1 s-1 for 5S-hydroxy-6E,8Z,10E,14Z-eicosatetraenoic acid (pH 7.5, temperature not specified in the publication)

Tsai, W.C.; Aleem, A.M.; Whittington, C.; Cortopassi, W.A.; Kalyanaraman, C.; Baroz, A.; Iavarone, A.T.; Skrzypczak-Jankun, E.; Jacobson, M.P.; Offenbacher, A.R.; Holman, T. Mutagenesis, hydrogen-deuterium exchange, and molecular docking investigations establish the dimeric interface of human platelet-type 12-lipoxygenase (2021), Biochemistry, 60, 802-812 .
Organisms: Homo sapiens
Protein: ALOX12 (P18054)
Substrates and products: arachidonate + O2 -> (5Z,8Z,10E,14Z)-(12S)-12-hydroperoxyeicosa-5,8,10,14-tetraenoate
Inhibitors (-): ML355
IC50: 0.00043 mM for ML355 (wild-type, pH 8,23°C); 0.1 mM for ML355 (above 0.1 mM, mutant L183E/L187E, pH 8,23°C)
KM: 0.0026 mM for arachidonate (wild-type, pH 8,23°C); 0.011 mM for arachidonate (mutant L183E/L187E, pH 8,23°C)
kcat: 2.4 s-1 for arachidonate (mutant L183E/L187E, pH 8,23°C); 7 s-1 for arachidonate (wild-type, pH 8,23°C)
kcat/KM: 200 mM-1 s-1 for arachidonate (mutant L183E/L187E, pH 8,23°C); 2700 mM-1 s-1 for arachidonate (wild-type, pH 8,23°C)
Variants: F174A/W176A/L183E/L187E/Y191A (quintuple mutant disrupts both the hydrophobic and pi-pi interactions of the dimer interface, generating an 12-LOX monomer); L183E/L187E (mutant mostly forms monomers, product ratio of 12S:15S-enantiomer is 78:22, strong decrease in inhibition by ML355)
Subunits: dimer (modeling of the protein dimer shows a TOP-to-TOP dimeric arrangement with the alpha-helices containing a Leu-rich region (L172, L183, L187, and L194). Four nonoverlapping peptides within helix alpha2 of the TOP subdomain of wild-type are stabilizing, consistent with the dimer interface)
Crystal structure: modeling of the protein dimer
Names used: ALOX12

Schaefer, M.; Fan, Y.; Gu, T.; Heydeck, D.; Stehling, S.; Ivanov, I.; Yao, Y.G.; Kuhn, H. The lipoxygenase pathway of Tupaia belangeri representing Scandentia. Genomic multiplicity and functional characterization of the ALOX15 orthologs in the tree shrew (2020), Biochim. Biophys. Acta Mol. Cell Biol. Lipids, 1865, 158550 .
Organisms: Tupaia chinensis
Protein: A0A8A0R1W6, A0A8A0R235 (A0A8A0R1W6: isoform Alox15a; A0A8A0R235: isoform Alox15c)
Substrates and products: arachidonate + O2 -> (12S)-hydroperoxy-(5Z,8Z,10E,14Z)-eicosatetraenoic acid; enzyme additionally shows membrane oxygenase activity
KM: 0.0185 mM for O2 (pH 7.4, temperature not specified in the publication); 0.0874 mM for O2 (pH 7.4, temperature not specified in the publication); 0.116 mM for arachidonate (pH 7.4, temperature not specified in the publication); 0.232 mM for arachidonate (pH 7.4, temperature not specified in the publication)
Variants: V418I (mutant produces 21.5% of 12S- and 78.5% of 15S product); V418I (mutant produces 23.1% of 12S- and 76.9% of 15S product); V418I/419M (mutant produces 5.1% of 12S- and 94.9% of 15S product); V418I/419M (mutant produces 5.9% of 12S- and 94.1% of 15S product); V418I/419M/353A (mutant produces 89.6% of 12S- and 10.2% of 15S product); V418I/419M/353A (mutant produces 92.9% of 12S- and 7.1% of 15S product); V418I/419M/353L (mutant produces 16.9% of 12S- and 83.1% of 15S product); V418I/419M/353L (mutant produces 77.6% of 12S- and 22.4% of 15S product); V419M (mutant produces 5.46% of 12S- and 45.5% of 15S product); V419M (mutant produces 75.9% of 12S- and 24.1% of 15S product)
Subunits: x * 75000, SDS-PAGE, x * 75155, calculated from sequence; x * 75000, SDS-PAGE, x * 75205, calculated from sequence
Temperature optimum: 15 °C; 25 °C
Cloning: expression in Escherichia coli
Names used: Alox15

Leiria, L.O.; Wang, C.H.; Lynes, M.D.; Yang, K.; Shamsi, F.; Sato, M.; Sugimoto, S.; Chen, E.Y.; Bussberg, V.; Narain, N.R.; Sansbury, B.E.; Darcy, J.; Huang, T.L.; Kodani, S.D.; Sakaguchi, M.; Rocha, A.L.; Schulz, T.J.; Bartelt, A.; Hotamisligil, G.S.; Hirshman, M.F.; van Leyen, K.; Goodyear, L.J.; Blueher, M. 12-Lipoxygenase regulates cold adaptation and glucose metabolism by producing the omega-3 lipid 12-HEPE from brown fat (2019), Cell Metab., 30, 768-783.e7 .
Organisms: Homo sapiens, Mus musculus
Protein: Alox12e (P55249) [Mus musculus]
Function: physiological function (cold and beta3-adrenergic stimulation can promote the biosynthesis and release of 12-LOX metabolites from brown adipose tissue. 12-LOX ablation in brown adipocytes impaires glucose uptake and metabolism, resulting in blunted adaptation to the cold in vivo. The cold-induced 12-LOX product 12-hydroxyeicosapentaenoic acid is a batokine that improves glucose metabolism by promoting glucose uptake into adipocytes and skeletal muscle through activation of an insulin-like intracellular signaling pathway) [Mus musculus]
Application: medicine (humans acutely treated with specific beta3-adrenergic agonist mirabegron display elevated levels of 12-LOX metabolites in the circulation, and significantly higher levels of 12-hydroxyeicosapentaenoic acid and 14-hydroxydocosahexaenoic acid are found in the media of brown adipocytes treated with the beta3-adrenergic agonist CL316,243 for 4 hours) [Homo sapiens]
Names used: 12-LOX [Homo sapiens, Mus musculus]; ALOX12 [Mus musculus]; Alox12e [Mus musculus]

Ogawa, M.; Ishihara, T.; Isobe, Y.; Kato, T.; Kuba, K.; Imai, Y.; Uchino, Y.; Tsubota, K.; Arita, M. Eosinophils promote corneal wound healing via the 12/15-lipoxygenase pathway (2020), FASEB J., 34, 12492-12501 .
Organisms: Mus musculus
Protein: Alox15 (P39654) (cf. EC 1.13.11.33, EC 1.13.11.12)
Function: physiological function (eosinophils are the major cell type expressing 12/15-LOX during the corneal wound healing process. Eosinophils are recruited into the conjunctiva after corneal epithelium wounding, and eosinophil-deficient and/or eosinophil-specific 12/15-LOX knockout mice show delayed corneal wound healing compared with wild-type mice. A series of 12/15-LOX-derived mediators are significantly decreased in eosinophil-deficient mice and topical application of 17-hydroxydocosahexaenoic acid restores the phenotype)
Source tissue: cornea; eosinophil (eosinophils are the major cell type expressing 12/15-LOX during the corneal wound healing process)

Miyata, J.; Yokokura, Y.; Moro, K.; Arai, H.; Fukunaga, K.; Arita, M. 12/15-Lipoxygenase regulates IL-33-induced eosinophilic airway inflammation in mice (2021), Front. Immunol., 12, 687192 .
Organisms: Mus musculus
Protein: Alox15 (P39654) (cf. EC 1.13.11.33)
Function: physiological function (12/15-LOX-deficient mice display augmented IL-33-induced lung inflammation, characterized by an increased number of infiltrated eosinophils and group 2 innate lymphoid cells in the airway. The levels of a series of 12/15-LOX-derived metabolites are significantly decreased, and application of 14(S)-hydroxy docosahexaenoic acid suppresses IL-33-mediated eosinophilic inflammation in 12/15-LOX-deficient mice. 14(S)-hydroxy docosahexaenoic acid and 10(S),17(S)-dihydroxy docosahexaenoic acid markedly attenuate ILC2 proliferation and cytokine production at micromolar concentration in vitro)
Application: medicine (application of 14(S)-hydroxy docosahexaenoic acid suppresses IL-33-mediated eosinophilic inflammation in 12/15-LOX-deficient mice. 14(S)-hydroxy docosahexaenoic acid and 10(S),17(S)-dihydroxy docosahexaenoic acid markedly attenuate ILC2 proliferation and cytokine production at micromolar concentration in vitro. Maresin 1 (MaR1) and resolvin D1 (RvD1), 12/15-LOX-derived specialized proresolving mediators (SPMs), inhibited cytokine production of ILC2s at nanomolar concentration)
Names used: 12/15-LOX; Alox15

Mori, Y.; Kawakami, Y.; Kanzaki, K.; Otsuki, A.; Kimura, Y.; Kanji, H.; Tanaka, R.; Tsukayama, I.; Hojo, N.; Suzuki-Yamamoto, T.; Kawakami, T.; Takahashi, Y. Arachidonate 12S-lipoxygenase of platelet-type in hepatic stellate cells of methionine and choline-deficient diet-fed mice (2020), J. Biochem., 168, 455-463 .
Organisms: Mus musculus
Protein: Alox12 (P39655)
Function: physiological function (activity of 12S-lipoxygenase is hardly observed in liver cytosol of normal chow-fed mice but is clearly detectable in that of nonalcoholic steatohepatitis model mice prepared. The expression levels of mRNA and protein of platelet-type 12S-lipoxygenase in the liver of methionine- and choline-deficient diet-fed mice are significantly increased compared with those of normal chow-fed mice. Platelet-type 12S-lipoxygenase colocalizes with alpha-smooth muscle actin as well as vitamin A in the cells distributing along liver sinusoids)
Source tissue: blood platelet; liver
Application: medicine (activity of 12S-lipoxygenase is hardly observed in liver cytosol of normal chow-fed mice but is clearly detectable in that of nonalcoholic steatohepatitis model mice prepared by feeding a methionine and choline-deficient diet)

Sarsour, E.H.; Son, J.M.; Kalen, A.L.; Xiao, W.; Du, J.; Alexander, M.S.; OLeary, B.R.; Cullen, J.J.; Goswami, P.C. Arachidonate 12-lipoxygenase and 12-hydroxyeicosatetraenoic acid contribute to stromal aging-induced progression of pancreatic cancer (2020), J. Biol. Chem., 295, 6946-6957 .
Organisms: Homo sapiens
Protein: ALOX12 (P18054)
Source tissue: fibroblast
Application: medicine (older normal human fibroblasts (NHFs) have significantly increased arachidonic acid 12-lipoxygenase (ALOX12) expression and elevated levels of its mitogenic metabolite, 12-(S)-hydroxy-5,8,10,14-eicosatetraenoic acid (12-(S)-HETE) compared with their younger counterparts. In cocultures with older rather than with younger NHFs, pancreatic ductal adenocarcinoma cells exhibit increases in mitogen-activated protein kinase signaling and cellular metabolism, as well as a lower oxidation state that correlates with their enhanced proliferation and resistance to radiation therapy. Expression of ALOX12 is significantly lower in pancreatic ductal adenocarcinoma cell lines and tumor biopsies)
Names used: ALOX12

Nagasaki, T.; Schuyler, A.J.; Zhao, J.; Samovich, S.N.; Yamada, K.; Deng, Y.; Ginebaugh, S.P.; Christenson, S.A.; Woodruff, P.G.; Fahy, J.V.; Trudeau, J.B.; Stoyanovsky, D.; Ray, A.; Tyurina, Y.Y.; Kagan, V.E.; Wenzel, S.E. 15LO1 dictates glutathione redox changes in asthmatic airway epithelium to worsen type 2 inflammation (2022), J. Clin. Invest., 132, e151685 .
Organisms: Homo sapiens
Protein: ALOX15 (P16050) (cf. EC 1.13.11.33, EC 1.13.11.12)
Function: physiological function (15 lipoxygenase 1 is abundant in asthmatic human airway epithelial cells and binds phosphatidylethanolamine-binding protein 1 (PEBP1), leading to generation of hydroperoxy-phospholipids, which drive ferroptotic cell death. 15LO1, PEBP1, and glutathione peroxidase 4 GPX4 activity drives abnormal asthmatic redox biology, to enhance type 2 inflammatory responses. In vitro, type 2 inflammatory cytokine IL-13 induces 15LO1 generation of hydroperoxy-phospholipids, which lowers intracellular GSH and increased extracellular GSSG levels. Lowering GSH further by inhibiting cystine transporter SLC7A11 enhances type 2 inflammatory protein expression and ferroptosis. Ex vivo, redox imbalances correspond to 15LO1 and SLC7A11 expression, type 2 inflammatory biomarkers, and worsen clinical outcomes)
Application: medicine (15 lipoxygenase 1 is abundant in asthmatic human airway epithelial cells and binds phosphatidylethanolamine-binding protein 1 (PEBP1), leading to generation of hydroperoxy-phospholipids, which drive ferroptotic cell death. 15LO1, PEBP1, and glutathione peroxidase 4 GPX4 activity drives abnormal asthmatic redox biology, to enhance type 2 inflammatory responses. In vitro, type 2 inflammatory cytokine IL-13 induces 15LO1 generation of hydroperoxy-phospholipids, which lowers intracellular GSH and increased extracellular GSSG levels. Lowering GSH further by inhibiting cystine transporter SLC7A11 enhances type 2 inflammatory protein expression and ferroptosis. Ex vivo, redox imbalances correspond to 15LO1 and SLC7A11 expression, type 2 inflammatory biomarkers, and worsen clinical outcomes)

Coppey, L.; Obrosov, A.; Shevalye, H.; Davidson, E.; Paradee, W.; Yorek, M.A. Characterization of mice ubiquitously overexpressing human 15-lipoxygenase-1 effect of diabetes on peripheral neuropathy and treatment with menhaden oil (2021), J. Diabetes Res., 2021, 5564477 .
Organisms: Homo sapiens
Protein: ALOX15 (P16050) (cf. EC 1.13.11.33, EC 1.13.11.12)
Application: medicine (when treating type 2 diabetic wild-type mice and transgenic mice ubiquitously overexpressing 15-LOX-1 with menhaden (fish) oil, there is a trend for the severity of diabetic peripheral neuropathy-related deficits to be less in the diabetic transgenic mice compared to the diabetic wild-type mice. Treating diabetic wild-type and transgenic mice with menhaden oil improves the diabetic peripheral neuropathy-related endpoints with a trend for greater improvement or protection by menhaden oil observed in the diabetic transgenic mice)

Adams, W.; Bhowmick, R.; Bou Ghanem, E.N.; Wade, K.; Shchepetov, M.; Weiser, J.N.; McCormick, B.A.; Tweten, R.K.; Leong, J.M. Pneumolysin induces 12-lipoxygenase-dependent neutrophil migration during Streptococcus pneumoniae infection (2020), J. Immunol., 204, 101-111 .
Organisms: Homo sapiens, Mus musculus
Protein: Alox12e (P55249) [Mus musculus]
Source tissue: lung [Mus musculus]; NCI-H292 cell [Homo sapiens]
Application: medicine (Streptococcus pneumoniae infection of the respiratory epithelium induces the production of the 12-lipoxygenase-dependent lipid inflammatory mediator hepoxilin A3, which promotes recruitment of neutrophils into the airways, tissue damage, and lethal septicemia. A pneumolysin-deficient S. pneumoniae mutant is impaired in triggering human neutrophil transepithelial migration in vitro) [Homo sapiens, Mus musculus]
Names used: 12-LOX [Homo sapiens, Mus musculus]; Alox15 [Homo sapiens]

Goloshchapova, K.; Stehling, S.; Heydeck, D.; Blum, M.; Kuhn, H. Functional characterization of a novel arachidonic acid 12S-lipoxygenase in the halotolerant bacterium Myxococcus fulvus exhibiting complex social living patterns (2018), MicrobiologyOpen, 8, e775 .
Organisms: Myxococcus fulvus
Substrates and products: 4,7,10,13,16,19-docosahexaenoic acid + O2 -> (14S)-14-hydroxy-4,7,10,13,16,19-docosahexaenoic acid; 5,8,11,14,17-eicosapentaenoic acid + O2 -> (12S)-12-hydroxy-5,8,10,14,17-eicosapentaenoic acid; alpha-linolenic acid + O2 -> 13-hydroxy-(9Z,11E,15Z)-octadecatrienoic acid; arachidonate + O2 -> (5Z,8Z,10E,14Z)-(12S)-12-hydroperoxyeicosa-5,8,10,14-tetraenoate; no substrates: gamma-linolenic acid and linoleic acid
Metals and ions: Iron (sequence contains functional iron ligand clusters C1 [His376 + His372] and C2 [His549 + Asn553], wild-type protein contains 5.6% iron load); enzyme may not contain manganese
KM: 0.427 mM for 5,8,11,14,17-eicosapentaenoic acid (pH 7.4, temperature not specified in the publication)
kcat: 0.031 s-1 for 5,8,11,14,17-eicosapentaenoic acid (pH 7.4, temperature not specified in the publication)
Function: physiological function (Lox1 converts arachidonic acid and other polyunsaturated fatty acids enantioselectively to the corresponding n-9 hydroperoxy derivatives. The enzyme prefers C20- and C22-polyenoic fatty acids but does not exhibit significant membrane oxygenase activity)
Localisation: intracellular
Variants: A410G (109% of wild-type activity, increase in enantioselectivity); F424I/I425M (75% of wild-type activity, 4fold increase in iron content); G359F (catalytically inactive)
Subunits: x * 80000, SDS-PAGE, x * 79800, calculated from sequence, recombinant His-tagged protein
Cloning: expression in Escherichia coli and Sf9 cell
Names used: 12S-lipoxygenase; LOX1; WP_046712474

Goftari, S.N.; Sadeghian, H.; Bahrami, A.R.; Maleki, F.; Matin, M.M. Stylosin and some of its synthetic derivatives induce apoptosis in prostate cancer cells as 15-lipoxygenase enzyme inhibitors (2019), Naunyn Schmiedebergs Arch. Pharmacol., 392, 1491-1502 .
Organisms: Homo sapiens
Protein: ALOX15 (P16050) (cf. EC 1.13.11.12, EC 1.13.11.33)
Substrates and products: linoleate + O2 -> (9Z,11E,13S)-13-hydroperoxyoctadeca-9,11-dienoate
Inhibitors (-): 4-methyl-2-(4-methylpiperazinyl)pyrimido[4,5-b]benzothiazine; adamantyl caffeate (IC50 value of cytotoxicity against PC-3 cells, 24 h, is 0.074 mM); bornyl vanillate (IC50 value of cytotoxicity against PC-3 cells, 24 h, is 0.401 mM); fenchyl caffeate (IC50 value of cytotoxicity against PC-3 cells, 24 h, is 0.089 mM); stylosin and some similar synthetic monoterpenoids show inhibitory effects on 15-LOX. A strong positive correlation is observed between 15-LOX inhibition potential and cytotoxicity of the compounds with apoptosis being the predominant mechanism of induced cell death; stylosin (IC50 value of cytotoxicity against PC-3 cells, 24 h, is 0.101 mM)
Source tissue: fibroblast; PC-3 cell
Names used: 15-LOX-1; Alox15

Archambault, A.S.; Turcotte, C.; Martin, C.; Provost, V.; Larose, M.C.; Laprise, C.; Chakir, J.; Bissonnette, E.; Laviolette, M.; Bosse, Y.; Flamand, N. Comparison of eight 15-lipoxygenase (LO) inhibitors on the biosynthesis of 15-LO metabolites by human neutrophils and eosinophils (2018), PLoS ONE, 13, e0202424 .
Organisms: Homo sapiens
Protein: ALOX15 (P16050) (isoform Alox15, cf. EC 1.13.11.33)
Inhibitors (-): 4,5-dichloro-N-(2-chloro-4-fluorophenyl)-1H-pyrazole-3-carboxamide; 5-(methylamino)-2-(naphthalen-1-yl)-4,5-dihydro-1,3-oxazole-4-carbonitrile; 5-chloro-N-(2,4-dichlorophenyl)-1H-pyrazole-3-carboxamide; 6,6a,11,11a-tetrahydro[1]benzothiopyrano[4,3-b]indole; ethyl 6-chloro-3-[(3S)-3-hydroxy-7-methyloctanoyl]-2,3-dihydro-1H-indole-2-carboxylate; N-(2,4-dichlorophenyl)-1H-pyrazole-3-carboxamide; N-(2-chloro-4-fluorophenyl)-1H-pyrazole-3-carboxamide; NDGA
IC50: 0.000025 mM for NDGA (pH not specified in the publication, temperature not specified in the publication); 0.000032 mM for 4,5-dichloro-N-(2-chloro-4-fluorophenyl)-1H-pyrazole-3-carboxamide (pH not specified in the publication, temperature not specified in the publication); 0.00009 mM for ethyl 6-chloro-3-[(3S)-3-hydroxy-7-methyloctanoyl]-2,3-dihydro-1H-indole-2-carboxylate (pH not specified in the publication, temperature not specified in the publication); 0.000099 mM for N-(2,4-dichlorophenyl)-1H-pyrazole-3-carboxamide (pH not specified in the publication, temperature not specified in the publication); 0.0001 mM for N-(2-chloro-4-fluorophenyl)-1H-pyrazole-3-carboxamide (pH not specified in the publication, temperature not specified in the publication); 0.000197 mM for 6,6a,11,11a-tetrahydro[1]benzothiopyrano[4,3-b]indole (pH not specified in the publication, temperature not specified in the publication); 0.0002 mM for 5-(methylamino)-2-(naphthalen-1-yl)-4,5-dihydro-1,3-oxazole-4-carbonitrile (pH not specified in the publication, temperature not specified in the publication); 0.00055 mM for 5-chloro-N-(2,4-dichlorophenyl)-1H-pyrazole-3-carboxamide (pH not specified in the publication, temperature not specified in the publication)
Function: physiological function (eosinophils express the 15-lipoxygenase-1 but not the 15-lipoxygenase-2. The synthesis of 15-lipoxygenase metabolites by neutrophils does not involve the 15-lipoxygenase-1)
Source tissue: eosinophil; neutrophil
Names used: 15-LOX-1; Alox15

Dobrian, A.D.; Huyck, R.W.; Glenn, L.; Gottipati, V.; Haynes, B.A.; Hansson, G.I.; Marley, A.; McPheat, W.L.; Nadler, J.L. Activation of the 12/15 lipoxygenase pathway accompanies metabolic decline in db/db pre-diabetic mice (2018), Prostaglandins Other Lipid Mediat., 136, 23-32 .
Organisms: Mus musculus
Protein: Alox15 (P39654) (isoform 12/15 lipoxygenase, cf. EC 1.13.11.33)
Function: physiological function (a sharp increase in protein expression of 12/15 lipoxygenase is found in the pancreatic islets of 10-week old db-/- obese diabetic mice compared to 8-week old counterparts. The increase in islet 12/15 lipoxygenase parallels a decline in islet number. A 2- to 3fold increase especially in 12(S)-hydroperoxytetraeicosanoid acid mirrors the increase in 12/15 lipoxygenase expression in islets. A significant increase of platelet 12/15 lipoxygenase gene expression is found along with 12-hydroperoxytetraeicosanoid acids and 15-hydroperoxytetraeicosanoid acids)
Expression: up-regulated (a sharp increase in protein expression of 12/15 lipoxygenase is found in the pancreatic islets of 10-week old db-/- obese diabetic mice compared to 8-week old counterparts)
Source tissue: pancreatic islet
Names used: 12/15 lipoxygenase

Choudhary, R.; Kumar, M.; Katyal, A. 12/15-Lipoxygenase debilitates mitochondrial health in intermittent hypobaric hypoxia induced neuronal damage An in vivo study (2022), Redox Biol., 49, 102228 .
Organisms: Mus musculus
Protein: Alox15 (P39654)
Inhibitors (-): baicalein
Function: physiological function male Balb/c mice subjected to simulated hypobaric hypoxia for three consecutive days show a robust increase in intra-hippocampal (5Z,8Z,10E,14Z)-(12S)-12-hydroperoxyeicosa-5,8,10,14-tetraenoate level, which is significantly reduced following baicalein treatment. The elevated level of (5Z,8Z,10E,14Z)-(12S)-12-hydroperoxyeicosa-5,8,10,14-tetraenoate correlates with simultaneous increase in expression of 12/15 LOX in neurons and microglia lining the hippocampal CA3 region. 12/15 LOX gets embedded onto the periphery of mitochondria following hypobaric hypoxia and a strong correlation is observed with loss of mitochondrial integrity
Names used: 12/15 Lox; Alox15